Organism: Streptomyces griseus subsp. griseus (strain JCM 4626 / CBS 651.72 / NBRC 13350 / KCC S-0626 / ISP 5235)

Sub-pathway: succinate from succinyl-CoA (ligase route)
Step 1 of 1: Succinate--CoA ligase [ADP-forming] subunit beta, gene sucC (SGR_2723), UniProt B1W3P6, EC 6.2.1.5
  succinyl-CoA + ADP + phosphate => succinate + ATP + CoA [RHEA:17661]
  succinyl-CoA + GDP + phosphate => GTP + succinate + CoA [RHEA:22120]
  Cofactors: Mg(2+)
  Evidence for the pathway: by sequence model

Pathway: tricarboxylic acid cycle (carbohydrate metabolism) in Streptomyces griseus subsp. griseus (strain JCM 4626 / CBS 651.72 / NBRC 13350 / KCC S-0626 / ISP 5235).
